Pathway figure: Reconstruction of the Diaminopimelic Acid Pathway to Promote L-lysine Production in Corynebacterium glutamicum
Paper: Reconstruction of the Diaminopimelic Acid Pathway to Promote L-lysine Production in Corynebacterium glutamicum. Ning Liu, et al. Int J Mol Sci. 2021 Aug;22(16):9065. PMC8396482, F1

Caption: The DAP pathway of L-lysine synthesis. (A) Dehydrogenase pathway, (B) succinylase pathway, (C) acetylase pathway, (D) aminotransferase pathway. Abbreviations: DHDPS Dihydrodipicolinate synthetase, DHDPR Dihydrodipicolinate reductase, DapDH Diaminopimelate dehydrogenase, DapD Tetrahydrodipicolinate N-succinyltransferase, DapC Succinyl-amino-ketopimelate transaminase, DapE N-succinyl-diaminopimelate desuccinylase, DapF Diaminopimelate epimerase, THDP-NAT Tetrahydrodipicolinate acetylase, AT N-acetylaminoketopimelate aminotransferase, NAD-DAC N-acetyl-diaminopimelate deacetylase, DapL Tetrahydrodipicolinate aminotransferase.
